Il1rap: innate immunity interactions
Curated in InnateDB. Organism: Mus musculus.

Complex of 3 interactors (physical association). anti tag coimmunoprecipitation, kidney cell line, PMID 11909531
Il1rap interacts with Il1rl1 (physical association). anti tag coimmunoprecipitation, PMID 18003919; coimmunoprecipitation, mast cell, mastocytoma cell line, PMID 18450470
Il1rap interacts with Il1rl2 (physical association). coimmunoprecipitation, pro-B cell, peripheral blood, PMID 21965679
Il1rap physically interacts with Tollip (physical interaction). anti tag coimmunoprecipitation, kidney cell line, PMID 10854325
MYD88 physically interacts with Il1rap (physical interaction). anti tag coimmunoprecipitation, kidney cell line, PMID 11880380